KIF3 complex variant AC-KAP3
Organism: Mus musculus
Complex Portal accession: CPX-3205
Also called: heterotrimeric kinesin-2 motor complex KIF3; cytoplasmic motor protein complex KIF3
Assembly: Heterotrimer

Cytoplasmic, kinesin-2 motor complex involved in tethering the chromosomes to the spindle pole and in chromosome movement. Microtubule-based anterograde translocator for membranous organelles. Exhibits plus end-directed microtubule sliding activity (in vitro). This trimeric kinesin motor complex may regulate the membrane binding of the KIF3A/KIF3C dimer (CPX-3202).

Properties: KIFA3 (KAP3) binds to the tail domain of the KIF3A/KIF3C heterodimer (CPX-3202) to form the heterotrimeric KIF3 complex.

Gene Ontology: chromosome movement towards spindle pole (GO:0051305); intraciliary anterograde transport (GO:0035720); plus-end-directed vesicle transport along microtubule (GO:0072383); kinesin complex (GO:0005871); plus-end-directed microtubule motor activity (GO:0008574); microtubule binding (GO:0008017); ATP binding (GO:0005524)

Components:
- Kif3c (Kinesin-like protein KIF3C, UniProt O35066), 1 copy
- Kif3a (Kinesin-like protein KIF3A, UniProt P28741), 1 copy
- Kifap3 (Kinesin-associated protein 3, UniProt P70188), 1 copy

Evidence: biological system reconstruction evidence based on homology evidence used in manual assertion (ECO:0005610)
References: PMID 23750925